One subsystem of Ankrah2021 - Genome scale metabolic model of Drosophila gut microbe Acetobacter fabarum (BioModels MODEL2002040002), a genome-scale metabolic model of Acetobacter fabarum: 8 reactions and 11 genes.

- 5-Phospho-alpha-D-ribose 1-diphosphate + Uracil -> Diphosphate + UMP in the cytoplasm. Uracil phosphoribosyltransferase (EC 2.4.2.9), no gene assigned.
- Cytidine + ITP -> CMP + H+ + IDP in the cytoplasm. CYTDK3 (EC 2.7.1.49), encoded by HK20_07055.
- alpha-D-Ribose 5-phosphate + Uracil -> H2O + Pseudouridine 5 phosphate in the cytoplasm. YUMP synthetase (EC 4.2.1.70), encoded by (HK20_09860 and HK20_07825) or (HK20_05040 and HK20_11655 and HK20_07940).
- dCTP + H2O + H+ -> dUTP + Ammonium in the cytoplasm. DCTP deaminase (EC 3.5.4.13), encoded by HK20_00575.
- CTP + H2O + H+ -> Ammonium + UTP in the cytoplasm. DCTP deaminase (EC 3.5.4.13), encoded by HK20_00575.
- H+ + Malonate semialdehyde + NADPH -> 3-Hydroxypropanoate + NADP+ in the cytoplasm. Malonic semialdehyde reductase (EC 1.1.1.-, 1.1.1.298), encoded by HK20_07275 or HK20_09390.
- dUMP + FADH2 + 5,10-Methylenetetrahydrofolate -> dTMP + FAD + 5,6,7,8-Tetrahydrofolate in the cytoplasm. TMDS4 (EC 2.1.1.148), encoded by HK20_02340.
- N-Carbamoyl-beta-alanine + H2O + 2 H+ -> beta-Alanine + CO2 + Ammonium in the cytoplasm. B-ureidopropionase (EC 3.5.1.6), encoded by HK20_05775.

Genes: HK20_07055, HK20_09860, HK20_07825, HK20_05040, HK20_11655, HK20_07940, HK20_00575, HK20_07275, HK20_09390, HK20_02340, HK20_05775

Subsystem: Pyrimidine metabolism